Ortholog: uric acid-xanthine permease
KEGG ortholog K23887
Symbol: UAPA_C

Functional classification
KEGG Orthology (KO) > Brite Hierarchies > Protein families: signaling and cellular processes > Transporters
Transporters > Other transporters > Electrochemical potential-driven transporters

Genes in model organisms
Schizosaccharomyces pombe (fission yeast): SPOM_SPAC1399.01C

Cross-references
COG: COG2233
GO: 0015143 0042907
TC: 2.A.40.4.1 2.A.40.4.4

References
Koukaki M et al. The nucleobase-ascorbate transporter (NAT) signature motif in UapA defines the function of the purine translocation pathway. J Mol Biol 350:499-513 (2005) doi:10.1016/j.jmb.2005.04.076
Krypotou E and Diallinas G. Transport assays in filamentous fungi: kinetic characterization of the UapC purine transporter of Aspergillus nidulans. Fungal Genet Biol 63:1-8 (2014) doi:10.1016/j.fgb.2013.12.004
